A compound

Properties:
Formula: C10H18O
Exact mass: 154.1358
Mol weight: 154.2493

Classification:
Lipids > PR  Prenol lipids > PR01 Isoprenoids > PR0102 C10 isoprenoids (monoterpenes) > PR010209 Menthane monoterpenoids
Phytochemical compounds > Terpenoids > Monoterpenoids (C10) > Cyclic monoterpenes

This compound is alpha-Terpineol.
KEGG compound C16772
Also called: dl-alpha-Terpineol

Cross-references:
CAS: 98-55-5
PubChem: 96023296
ChEBI: 22469
KNApSAcK: C00029674
NIKKAJI: J3.984E
